Apoptosis leads to Aberrant, synaptic formation and plasticity
Key event relationship 3250, AOP-Wiki
Upstream event: Apoptosis
Downstream event: Aberrant, synaptic formation and plasticity

Part of:
- Binding and activation of GPER leading to learning and memory impairments (AOP 535)